MNXR102479: HMR 0469

Reaction: phosphatidylethanolamine [side 1] + H(+) [side 2] + ADP [side 2] + phosphate [side 2] = phosphatidylethanolamine [side 2] + ATP [side 2] + H2O [side 2]
Mass and charge balanced. Transport between compartments.
Compounds:
- phosphatidylethanolamine (MNXM115; chebi:16038), C7H12NO8P*2, charge 0, SMILES [*]C(=O)OCC(COP(=O)(O)OCCN)OC([*])=O
- H(+) (MNXM1; mnx:PROTON), H, charge 1, SMILES [H+]
- ADP (MNXM40333; chebi:456216), C10H12N5O10P2, charge -3, SMILES NC1=NC=NC2=C1N=CN2[C@@H]1O[C@H](COP(=O)([O-])OP(=O)([O-])[O-])[C@@H](O)[C@H]1O
- phosphate (MNXM9; chebi:43474), HO4P, charge -2, SMILES [H]OP(=O)([O-])[O-]
- ATP (MNXM3; chebi:30616), C10H12N5O13P3, charge -4, SMILES NC1=NC=NC2=C1N=CN2[C@@H]1O[C@H](COP(=O)([O-])OP(=O)([O-])OP(=O)([O-])[O-])[C@@H](O)[C@H]1O
- H2O (WATER; mnx:WATER), H2O, charge 0, SMILES [H]O[H]

The same reaction in each source database:
- BiGG HMR_0469 (HMR 0469): ADP C10H12N5O10P2 [cytosol] + H+ [cytosol] + Phosphate [cytosol] + Phosphatidylethanolamine (homo sapiens) [extracellular] = ATP C10H12N5O13P3 [cytosol] + H2O H2O [cytosol] + Phosphatidylethanolamine (homo sapiens) [cytosol]
- BiGG PEFLIPm (Phosphatidylethanolamine flippase): ADP C10H12N5O10P2 [cytosol] + H+ [cytosol] + Phosphate [cytosol] + Phosphatidylethanolamine (homo sapiens) [mitochondrion] = ATP C10H12N5O13P3 [cytosol] + H2O H2O [cytosol] + Phosphatidylethanolamine (homo sapiens) [cytosol]
